Organism: Homo sapiens
Source: CollecTRI2
Regulator class: candidate transcription cofactor
Content: signed links from curated resources and from text mining of abstracts (ExTRI2); counts in brackets are statements of an increase or a decrease

Activated targets (14):
- ADAM10 (ADAM metallopeptidase domain 10): ExTRI2; PMID 23317503
- CD200 (CD200 molecule): ExTRI2; PMID 23014695
- CNTF (ciliary neurotrophic factor): ExTRI2; PMID 30306639
- EGFR (epidermal growth factor receptor): ExTRI2; PMID 19575012
- EZH2 (enhancer of zeste 2 polycomb repressive complex 2 subunit): ExTRI2 (3 up, 0 down); PMID 31171828, 9584197, 24367611, 31786184
- IGF2 (insulin like growth factor 2): ExTRI2; PMID 35731926
- MYC (MYC proto-oncogene, bHLH transcription factor): ExTRI2; PMID 19575012
- NANOG (Nanog homeobox): ExTRI2; PMID 37448562
- PRDM9 (PR/SET domain 9): ExTRI2; PMID 15225548
- SEMA4F (ssemaphorin 4F): ExTRI2; PMID 30306639
- SMPD3 (sphingomyelin phosphodiesterase 3): ExTRI2; PMID 20080539
- XIST (X inactive specific transcript): ExTRI2, NTNU Curated (2 up, 2 down); PMID 18511907, 30463900
- ZEB1 (zinc finger E-box binding homeobox 1): ExTRI2; PMID 25264103
- ZEB2 (zinc finger E-box binding homeobox 2): ExTRI2; PMID 25264103

Repressed targets (31):
- ASCL2 (achaete-scute family bHLH transcription factor 2): ExTRI2; PMID 12370779
- BCL2 (BCL2 apoptosis regulator): ExTRI2; PMID 32895169
- BDNF (brain derived neurotrophic factor): ExTRI2; PMID 30306639
- BMP1 (bone morphogenetic protein 1): ExTRI2; PMID 32851157
- CCND1 (cyclin D1): ExTRI2 (5 up, 1 down); PMID 36923952
- CCND2 (cyclin D2): ExTRI2; PMID 31527584
- CD4 (CD4 molecule): ExTRI2; PMID 29310022
- CD8A (CD8 subunit alpha): ExTRI2; PMID 29876477
- CDH1 (cadherin 1): ExTRI2 (1 up, 1 down); PMID 25264103
- CDKN1C (cyclin dependent kinase inhibitor 1C): ExTRI2; PMID 36923952
- CDKN2A (cyclin dependent kinase inhibitor 2A): ExTRI2 (0 up, 3 down); PMID 31204298, 30306639, 28049658, 24239285
- FRZB (frizzled related protein): ExTRI2; PMID 38050190
- GATA6 (GATA binding protein 6): ExTRI2; PMID 29415247
- GDNF (glial cell derived neurotrophic factor): ExTRI2; PMID 30306639
- IGFBP2 (insulin like growth factor binding protein 2): ExTRI2; PMID 26041929
- KDM6B (lysine demethylase 6B): ExTRI2; PMID 33479437
- KISS1 (KiSS-1 metastasis suppressor): ExTRI2 (1 up, 1 down); PMID 23354331
- LHX1 (LIM homeobox 1): ExTRI2; PMID 29945864
- LRRC4 (leucine rich repeat containing 4): ExTRI2; PMID 29312296
- MYT1 (myelin transcription factor 1): ExTRI2; PMID 30595380
- NRG1 (neuregulin 1): ExTRI2; PMID 30306639
- NRROS (negative regulator of reactive oxygen species): ExTRI2; PMID 24550525
- PAK6 (p21 (RAC1) activated kinase 6): ExTRI2; PMID 26442588
- POU5F1 (POU class 5 homeobox 1): ExTRI2; PMID 12900441
- SFRP1 (secreted frizzled related protein 1): ExTRI2 (0 up, 2 down); PMID 38050190
- SHH (sonic hedgehog signaling molecule): ExTRI2 (0 up, 2 down); PMID 30306639, 26041929, 28049658
- TBX3 (T-box transcription factor 3): ExTRI2; PMID 30609396
- TFPI2 (tissue factor pathway inhibitor 2): ExTRI2 (0 up, 3 down); PMID 18480470
- TGFB1 (transforming growth factor beta 1): ExTRI2; PMID 26420484
- TJP1 (tight junction protein 1): ExTRI2; PMID 31961100
- TP53 (tumor protein p53): ExTRI2; PMID 32895169

Targets with no sign in the literature, given a positive sign by the database's default rules (19):
- CD14 (CD14 molecule): ExTRI2; PMID 25961873
- CDKN2B (cyclin dependent kinase inhibitor 2B): ExTRI2; PMID 28049658
- CELF1 (CUGBP Elav-like family member 1): ExTRI2; PMID 27485439
- CPEB1 (cytoplasmic polyadenylation element binding protein 1): ExTRI2, TRRUST, NTNU Curated; PMID 23788032
- DAB2IP (DAB2 interacting protein): NTNU Curated; PMID 15817459
- EZH1 (enhancer of zeste 1 polycomb repressive complex 2 subunit): ExTRI2; PMID 9584197
- HOTAIR (HOX transcript antisense RNA): ExTRI2; PMID 24320048
- HOXA10 (homeobox A10): ExTRI2; PMID 18086877
- HOXA5 (homeobox A5): ExTRI2; PMID 17107999
- HOXC8 (homeobox C8): ExTRI2; PMID 17107999
- IFNG (interferon gamma): ExTRI2; PMID 18285333
- IGKV1D-27 (immunoglobulin kappa variable 1D-27 (pseudogene)): ExTRI2; PMID 9765275
- IL4 (interleukin 4): ExTRI2; PMID 18285333
- JARID2 (jumonji and AT-rich interaction domain containing 2): ExTRI2; PMID 20123894
- LMO3 (LIM domain only 3): ExTRI2; PMID 25829251
- MYL1 (myosin light chain 1): ExTRI2; PMID 23435416
- MYOG (myogenin): ExTRI2; PMID 23435416
- SOX11 (SRY-box transcription factor 11): ExTRI2; PMID 31204298
- SOX9 (SRY-box transcription factor 9): ExTRI2; PMID 35676242

Regulator: EED (embryonic ectoderm development)
